Type: protein
Organism: Homo sapiens

Targets:
- [this protein] is a component of SAGA complex (complex). PMID 34811519
- [this protein] is a component of TFIID (complex). PMID 27096372

Regulator: TAF8
Identifier: Q7Z7C8
Protein name: Transcription initiation factor TFIID subunit 8